One subsystem of Curated model of A. baumannii AB5075 (BioModels MODEL2406250009), a genome-scale metabolic model of Acinetobacter baumannii AB5075: 7 reactions and 18 genes.
The model assigns no subsystems; reactions are grouped by the KEGG pathway of their KEGG reaction, so a group may be only a fragment of its pathway.

1. Tryptophan transaminase, EC 2.6.1.27
   2-Oxoglutarate + L-Tryptophan ⇌ L-Glutamate + Indolepyruvate  (cytosol)
   Genes: ABUW_3680 or ABUW_1715 or ABUW_0202 or ABUW_2223 or ABUW_3810
   Rhea 14093, 14094; KEGG R00684; MetaNetX MNXR104947

2. Indole 3 pyruvate decarboxylase, EC 4.1.1.74, 4.1.1.43
   H+ + Indolepyruvate ⇌ CO2 + Indole 3 acetaldehyde  (cytosol)
   Genes: ABUW_1113
   Rhea 18017, 18018; KEGG R01974; MetaNetX MNXR100837

3. Acetyl-CoA C-acetyltransferase, EC 2.3.1.9
   2 Acetyl-CoA ⇌ Acetoacetyl-CoA + CoA  (cytosol)
   Genes: ABUW_1872 or ABUW_0647 or ABUW_0638 or ABUW_1674 or ABUW_3573
   Rhea 21036, 21037; KEGG R00238; MetaNetX MNXR95194

4. 3-hydroxyacyl-CoA dehydrogenase (acetoacetyl-CoA), EC 1.1.1.35
   Acetoacetyl-CoA + H+ + NADH ⇌ (S)-3-Hydroxybutanoyl-CoA + NAD+  (cytosol)
   Genes: ABUW_2623
   Rhea 30799, 30800; KEGG R01975; MetaNetX MNXR100541

5. 3-hydroxyacyl-CoA dehydratase (3-hydroxybutanoyl-CoA), EC 4.2.1.55, 4.2.1.150, 4.2.1.17
   (S)-3-Hydroxybutanoyl-CoA ⇌ Crotonoyl-CoA + H2O  (cytosol)
   Genes: ABUW_3572 or ABUW_0488 or ABUW_3307 or ABUW_3779
   Rhea 26558, 26559; KEGG R03026; MetaNetX MNXR97883

6. 3-hydroxyacyl-CoA dehydrogenase (acetoacetyl-CoA), EC 1.1.1.35
   (S)-3-Hydroxybutanoyl-CoA + NAD+ → Acetoacetyl-CoA + H+ + NADH  (cytosol)
   Genes: ABUW_1572 or ABUW_0681 or ABUW_3572
   Rhea 30799, 30800; KEGG R01975; MetaNetX MNXR100541

7. 3-ketoacyl-CoA thiolase, EC 2.3.1.9
   Acetoacetyl-CoA + CoA → 2 Acetyl-CoA  (cytosol)
   Genes: ABUW_1674 or ABUW_0647 or ABUW_3573
   Rhea 21036, 21037; KEGG R00238; MetaNetX MNXR95194

Subsystem: Tryptophan metabolism